YJL114W (SGD:S000003650)
Organism: Saccharomyces cerevisiae S288C
Type: Gene Ontology causal activity model

Annotated activities:
- YJL114W has RNA binding [sequence similarity: PMID 9582191]
- YJL114W acts in retrotransposition [sequence similarity: PMID 9582191]
- YJL114W has zinc ion binding [automatically integrated combinatorial: PMID 30358795]
Other statements:
- YJL114W (located in retrotransposon nucleocapsid) [sequence similarity: PMID 9582191]